A compound

## Properties
Formula: C14H22O2
Exact mass: 222.1620
Mol weight: 222.32

The compound described above: Isokobusone
KEGG compound C16977

## Cross-references
PubChem: 96023463
ChEBI: 80838
KNApSAcK: C00012491
J-GLOBAL: J2.380.724F
